GDP-L-fucose biosynthesis I (from GDP-D-mannose)

Organism: Homo sapiens
Source: HumanCyc (Pathway Commons 12) PWY-66

General Background L-fucose is an important monosaccharide and a carbohydrate component of the human antigenic glycoproteins and glycolipids of erythrocyte membranes. It is found in xyloglucans and rhamnogalacturonans I and II. Fucosylation is performed by fucosyltransferases which require the activated form GDP-L-fucose (GDP-Fuc) as the donor substrate. The formation of GDP-L-fucose occurs via two routes: a) a de novo synthesis route from GDP-alpha-D-mannose (this pathway), and b) a salvage pathway leading to the formation of UDP-Fuc from free L-fucose (GDP-L-fucose biosynthesis II (from L-fucose)). Key Notes on the Enzymes: The de novo synthesis of GDP-Fuc from GDP-D-mannose (GDP-Man) comprises three catalytic steps: a 4,6-dehydration, a 3,5-epimerization, and a 4-reduction. The first reaction step is catalyzed by gdpmandehydra-cplx, which involved the formation of the intermediate GDP-4-dehydro-6-deoxy-alpha-D-mannose.
PMID: 12881408

Steps in order:

Reaction 1: GDP-alpha-D-mannose → GDP-4-dehydro-6-deoxy-alpha-D-mannose + H2O
Inputs: GDP-alpha-D-mannose
Outputs: H2O + GDP-4-dehydro-6-deoxy-alpha-D-mannose
Compartment: cytosol
Catalyst: GMD (GMDS) (EC 4.2.1.47)
Leads to: step 2

Reaction 2: GDP-4-dehydro-6-deoxy-alpha-D-mannose + NADPH + H+ → GDP-beta-L-fucose + NADP+
Inputs: NADPH + H+ + GDP-4-dehydro-6-deoxy-alpha-D-mannose
Outputs: NADP+ + GDP-beta-L-fucose
Compartment: cytosol
Catalyst: GDP-L-fucose synthetase (GFUS) (EC 1.1.1.271)

Members (2): GFUS, GMDS